ArgR - Vibrionales
Vibrionales, RegPrecise 3

Biological process: Arginine biosynthesis; Arginine degradation
Effector: Arginine
Regulator family: ArgR
Regulator type: Transcription factor
Regulation mode: repressor (activator)
Genomes: Vibrio vulnificus CMCP6 (17 genes); Vibrio parahaemolyticus RIMD 2210633 (15 genes); Vibrio cholerae O1 biovar eltor str. N16961 (15 genes); Photobacterium profundum SS9 (6 genes); Vibrio fischeri ES114 (7 genes); Vibrio angustum S14 (7 genes); Vibrio salmonicida LFI1238 (9 genes); Vibrio shilonii AK1 (15 genes); Vibrio splendidus LGP32 (15 genes); Vibrio harveyi ATCC BAA-1116 (11 genes)
Most common sites: CATGAATAAATATGTAAA, AACACATATTAACTCATA, AATGAATAAAAAATCAAT, ATTGATTTTTTATTCATT, TATGAGTTAATATGTGTT, TTAAAATAATTATTCACA

Regulated gene orthologs, most conserved first:
- argC (N-acetyl-gamma-glutamyl-phosphate reductase (EC 1.2.1.38)): 10 of 10 genomes (VV1_1371, VP2759, VC2644, PBPRA0266, VF_2306, VAS14_21422, VSAL_I2756, VSAK1_09443, VS_2888, VIBHAR_00043)
- argB (Acetylglutamate kinase (EC 2.7.2.8)): 10 of 10 genomes (VV1_1372, VP2758, VC2643, PBPRA0267, VF_2305, VAS14_21417, VSAL_I2757, VSAK1_09438, VS_2887, VIBHAR_00042)
- argG (Argininosuccinate synthase (EC 6.3.4.5)): 10 of 10 genomes (VV1_1373, VP2757, VC2642, PBPRA0268, VF_2304, VAS14_21412, VSAL_I2758, VSAK1_09433, VS_2886, VIBHAR_00041)
- argH (Argininosuccinate lyase (EC 4.3.2.1) / N-acetylglutamate synthase (EC 2.3.1.1)): 9 of 10 genomes (VV1_1374, VP2756, PBPRA0269, VF_2303, VAS14_21407, VSAL_I2710, VSAK1_09423, VS_2885, VIBHAR_00040)
- argA (N-acetylglutamate synthase (EC 2.3.1.1)): 9 of 10 genomes (VV1_1799, VP2371, VC2316, VF_0585, VAS14_20806, VSAL_I0685, VSAK1_08616, VS_0678, VIBHAR_03295)
- argE (Acetylornithine deacetylase (EC 3.5.1.16)): 8 of 10 genomes (VV1_1370, VP2760, VC2645, VF_2307, VSAL_I2755, VSAK1_09448, VS_2889, VIBHAR_00044)
- argF (Ornithine carbamoyltransferase (EC 2.1.3.3)): 8 of 10 genomes (VV1_1466, VP2653, VC2508, VF_0407, VSAL_I0520, VSAK1_02029, VS_2739, VIBHAR_03645)
- argD (Acetylornithine aminotransferase (EC 2.6.1.11) / N-succinyl-L,L-diaminopimelate aminotransferase (EC 2.6.1.17) / Succinylornithine transaminase (EC 2.6.1.81)): 6 of 10 genomes (VV1_1313, VP2797, VC2618, VSAK1_09328, VS_2861, VIBHAR_00079)
- astA (Arginine N-succinyltransferase (EC 2.3.1.109)): 6 of 10 genomes (VV1_1314, VP2796, VC2617, VSAK1_09323, VS_2860, VIBHAR_00078)
- astD (Succinylglutamic semialdehyde dehydrogenase (EC 1.2.1.71)): 6 of 10 genomes (VV1_1315, VP2795, VC2616, VSAK1_09318, VS_2859, VIBHAR_00077)
- carA (Carbamoyl-phosphate synthase small chain (EC 6.3.5.5)): 6 of 10 genomes (VV1_0566, VC2390, PBPRA0596, VAS14_07409, VSAL_I0585, VS_0461)
- carB (Carbamoyl-phosphate synthase large chain (EC 6.3.5.5)): 6 of 10 genomes (VV1_0565, VC2389, PBPRA0597, VAS14_07404, VSAL_I0586, VS_0462)
- arcA (Arginine deiminase (EC 3.5.3.6)): 5 of 10 genomes (VV1_1467, VP2652, VSAK1_02034, VS_2924, VIBHAR_03644)
- artP (Arginine ABC transporter, ATP-binding protein): 4 of 10 genomes (VV20815, VPA0636, VCA0760, VSAK1_21964)
- artI (Arginine ABC transporter, substrate-binding protein): 4 of 10 genomes (VV20816, VPA0637, VCA0759, VSAK1_21959)
- artQ (Arginine ABC transporter, permease protein 1): 4 of 10 genomes (VV20817, VPA0638, VCA0758, VSAK1_21954)
- artM (Arginine ABC transporter, permease protein 2): 4 of 10 genomes (VV20818, VPA0639, VCA0757, VSAK1_21949)
- arcC (Carbamate kinase (EC 2.7.2.2)): 1 of 10 genomes (VS_2925)
- arcB (Ornithine carbamoyltransferase (EC 2.1.3.3), catabolic): 1 of 10 genomes (VS_2926)
